betacyanin biosynthesis (MetaCyc pathway; reactions matched in BKMS-react)

- no enzyme assigned; catechol oxidase (EC 1.10.3.1); L-tyrosine peroxygenase (EC 1.11.2.6); tyrosinase (EC 1.14.18.1) [Homo sapiens TYR; Mus musculus Tyr]: L-tyrosine + H2O2 = L-dopa + H2O
   note: natural substrates
   ids: KEGG R00031,R00731; MetaCyc RXN-21208,RXN-5861; SABIO-RK 1094,622; BRENDA BR50166,BR53064
- tyrosinase (EC 1.14.18.1) [Homo sapiens TYR; Mus musculus Tyr];  (EC 1.10.3); catechol oxidase (EC 1.10.3.1): Oxygen + 2 3,4-Dihydroxy-L-phenylalanine <=> 2 Dopaquinone + 2 H2O
   note: natural substrates
   ids: KEGG R00045; MetaCyc RXN-13061; SABIO-RK 635,7344; BRENDA BR50167,BS289494
-  (EC SPONTANEOUS): 2-Carboxy-2,3-dihydro-5,6-dihydroxyindole + Betalamic acid <=> Betanidin + H2O
   note: spontaneous; natural substrates
   ids: KEGG R08821; MetaCyc RXN-8478
-  (EC SPONTANEOUS): cyclo-Dopa 5-O-glucoside + Betalamic acid <=> Betanin + H2O
   note: spontaneous; natural substrates
   ids: KEGG R08820; MetaCyc RXN-8482
-  (EC 2.4.1): Betanidin + UDP-glucose <=> Betanin + UDP
   note: natural substrates
   ids: KEGG R08822; MetaCyc RXN-8479
-  (EC 2.4.1): Betanidin + UDP-glucose <=> Gomphrenin-I + UDP
   note: natural substrates
   ids: KEGG R08830; MetaCyc RXN-8480
-  (EC 2.4.1): 2-Carboxy-2,3-dihydro-5,6-dihydroxyindole + UDP-glucose <=> cyclo-Dopa 5-O-glucoside + UDP
   note: natural substrates
   ids: KEGG R08816; MetaCyc RXN-8481
-  (EC SPONTANEOUS): Dopaquinone <=> 2-Carboxy-2,3-dihydro-5,6-dihydroxyindole
   note: spontaneous; natural substrates
   ids: KEGG R02962; MetaCyc RXN-8483
Gene names in square brackets are Swiss-Prot proteins with that EC number.